phloroglucinol synthase
KEGG ortholog K15431
Symbol: phlD
EC: 2.3.1.253

## Reactions catalysed
* 3 Malonyl-CoA <=> Phloroglucinol + 3 CoA + 3 CO2 (R10967)
